TCF7: innate immunity interactions
Curated in InnateDB. Organism: Homo sapiens.

- IL2 interacts with TCF7 (physical association; IL2 dna). chromatin immunoprecipitation assay, regulatory T cell, peripheral blood, PMID 23954131
- TCF7 interacts with EGR1 (physical association; TCF7 dna). chromatin immunoprecipitation assay, lymphocyte, chronic myeloid leukemia cell line, PMID 20690147